Curated chemical-gene interactions, Comparative Toxicogenomics Database
Organism: Mus musculus

The compound results in decreased susceptibility to protein:
- Pyy (PMID 22903826)

Compound: BIIE 0246 (MeSH C403256)
